A KEGG ortholog group

[Pathways]
  Cornified envelope formation (map04382)
  Cadherin signaling (map04519)
  Cytoskeleton in muscle cells (map04820)
  Pathways in cancer (map05200)
  Transcriptional misregulation in cancer (map05202)
  Acute myeloid leukemia (map05221)
  Gastric cancer (map05226)
  Arrhythmogenic right ventricular cardiomyopathy (map05412)

[Diseases]
  Arrhythmogenic right ventricular cardiomyopathy (H00293)
  Naxos disease (H00669)

[Functional classification]
  KEGG Orthology (KO) > Brite Hierarchies > Protein families: signaling and cellular processes > Exosome
  Exosome > Exosomal proteins > Exosomal proteins of other body fluids (saliva and urine)

This ortholog is junction plakoglobin.
KEGG ortholog K10056
Symbol: JUP, PG

[Genes in model organisms]
  Homo sapiens (human): JUP
  Mus musculus (house mouse): Jup
  Rattus norvegicus (rat): Jup
  Danio rerio (zebrafish): jupb, jupa

[References]
  Delva E et al. The desmosome. Cold Spring Harb Perspect Biol 1:a002543 (2009) doi:10.1101/cshperspect.a002543
  Franke WW et al. Molecular cloning and amino acid sequence of human plakoglobin, the common junctional plaque protein. Proc Natl Acad Sci U S A 86:4027-31 (1989) PMID:2726765
